Reaction: NADH + H(+) + 2,3-Dihydroxy-2'-carboxybiphenyl = 1-Hydro-1,1a-dihydroxy-9-fluorenone + NAD(+) + H2O
Mass and charge balanced.
Compounds:
- NADH (MNXM10; chebi:57945), C21H27N7O14P2, charge -2, SMILES NC(=O)C1=CN([C@@H]2O[C@H](COP(=O)([O-])OP(=O)([O-])OC[C@H]3O[C@@H](N4C=NC5=C4N=CN=C5N)[C@H](O)[C@@H]3O)[C@@H](O)[C@H]2O)C=CC1
- H(+) (MNXM1; mnx:PROTON), H, charge 1, SMILES [H+]
- 2,3-Dihydroxy-2'-carboxybiphenyl (MNXM5509; chebi:80406), C13H10O4, charge 0, SMILES O=C(O)C1=C(C2=C(O)C(O)=CC=C2)C=CC=C1
- 1-Hydro-1,1a-dihydroxy-9-fluorenone (MNXM730910; chebi:80405), C13H10O3, charge 0, SMILES O=C1C2=CC=CC=C2C2=CC=C[C@@H](O)[C@]12O
- NAD(+) (MNXM8; chebi:57540), C21H26N7O14P2, charge -1, SMILES NC(=O)C1=CC=C[N+]([C@@H]2O[C@H](COP(=O)([O-])OP(=O)([O-])OC[C@H]3O[C@@H](N4C=NC5=C4N=CN=C5N)[C@H](O)[C@@H]3O)[C@@H](O)[C@H]2O)=C1
- H2O (WATER; mnx:WATER), H2O, charge 0, SMILES [H]O[H]

The same reaction in each source database:
- MetaCyc: 1,10-dihydro-1,10-dihydroxyfluoren-9-one + NAD+ + H2O => 2 H+ + 3-2-carboxyphenylcatechol + NADH
- ModelSEED: H2O + NAD + 1-Hydro-1,1a-dihydroxy-9-fluorenone = NADH + 2 H+ + 2,3-Dihydroxy-2'-carboxybiphenyl

Names: RXN-2502.c

Source identifiers: MetaCyc RXN-2502, ModelSEED rxn23793
MetaNetX MNXR121634
